EC 3.6.3.47: fatty-acyl-CoA-transporting ATPase (BRENDA)
Reaction: ATP + H2O + fatty acyl CoA/cis = ADP + phosphate + fatty acyl CoA/trans
Class: Hydrolases > Acting on acid anhydrides > Acting on acid anhydrides to catalyse transmembrane movement of substances
Synonyms: 70-kDa peroxisomal membrane protein, ABC half transporter, ABCD1, ABCD2, ABCD3, adrenoleukodystrophy protein, adrenoleukodystrophy-related protein, ALD-related protein, ALDP, ALDRP, Ant1, comatose, CTS, fatty-acyl-CoA-transporting ATPase, pABC1, pABC2, Pat, Pat1p, Pat2p, Ped3, peroxisomal ABC transporter, PMP69, PMP70, PMP70R, Pxa, Pxa1p, Pxa2p